Lipopolysaccharide Biosynthesis Recycling in Escherichia coli 042
Subsystem of iEC042_1314, a genome-scale metabolic model of Escherichia coli 042. It holds 2 reactions and 6 genes.

1. Phosphoethanolamine lipid IVa transport via vector periplasm to extracellular
   Periplasmic lipid A binding protein + 1' Phosphoethanolamin lipidIVa -> 1' Phosphoethanolamin lipidIVa  (periplasm)
   Genes: (EC042_3491 and EC042_4736 and EC042_4737) or (EC042_3491 and EC042_4736 and EC042_4737 and EC042_3489)

2. Phosphoethanolamine lipid IVa transport via vector periplasm to extracellular
   1' Phosphoethanolamin lipidIVa [periplasm] -> Periplasmic lipid A binding protein [periplasm] + 1' Phosphoethanolamin lipidIVa [extracellular space]
   Genes: imp and rlpB